Negative regulation of the PI3K/AKT network

Organism: Homo sapiens
Source: Reactome R-HSA-199418

The PI3K/AKT network is negatively regulated by phosphatases that dephosphorylate PIP3, thus hampering AKT activation.

Parent pathway: PI3K/AKT Signaling
Contains the pathways:
- PI5P, PP2A and IER3 Regulate PI3K/AKT Signaling

Steps (the source gives no order):

Step 1: PHLPP dephosphorylates S473 in AKT
Inputs: H2O + Active AKT
Outputs: Pi + P-AKT
Takes place in: cytosol
Enzyme or catalyst: PHLPP (Mn2+ cofactor), protein serine/threonine phosphatase activity (EC 3.1.3.16)
The PH domain leucine-rich repeat-containing protein phosphatases, PHLPP1 (Gao et al. 2005) and PHLPP2 (Brognard et al. 2007) can specifically dephosphorylate the serine residue and inactivate AKT.
Where:
  Active AKT = any of p-T308,S473-AKT1, p-T309,S474-AKT2, p-T305,S472-AKT3
  p-T308,S473-AKT1: with O-phospho-L-threonine at 308, O-phospho-L-serine at 473
  p-T309,S474-AKT2: with O-phospho-L-threonine at 309, O-phospho-L-serine at 474
  p-T305,S472-AKT3: with O-phospho-L-threonine at 305, O-phospho-L-serine at 472
  P-AKT = any of p-T308-AKT1, p-T309-AKT2, p-T305-AKT3
  p-T308-AKT1: with O-phospho-L-threonine at 308
  p-T309-AKT2: with O-phospho-L-threonine at 309
  p-T305-AKT3: with O-phospho-L-threonine at 305
  PHLPP (Mn2+ cofactor) = complex of 2 Mn2+, PHLPP
  PHLPP = any of PHLPP1, PHLPP2
PMID: 15808505, 17386267

Step 2: THEM4 (CTMP) and/or TRIB3 inhibit AKT phosphorylation
Inputs: AKT:PIP3 + THEM4/TRIB3
Outputs: AKT:PIP3:THEM4/TRIB3
Takes place in: plasma membrane
The phosphorylation of membrane-recruited AKT at threonine and serine can be inhibited by direct binding of two different proteins, C-terminal modulator protein (THEM4 i.e. CTMP), which binds to the carboxy-terminal tail of AKT (Maira et al. 2001), or Tribbles homolog 3 (TRIB3), which binds to the catalytic domain of AKT (Du et al. 2003).
Where:
  AKT:PIP3 = complex of PIP3, AKT
  PIP3 = 1-phosphatidyl-1D-myo-inositol 3,4,5-trisphosphate(7-)
  AKT = any of AKT1, AKT2, AKT3
  THEM4/TRIB3 = any of THEM4, TRIB3
  AKT:PIP3:THEM4/TRIB3 = complex of AKT:PIP3, THEM4/TRIB3
PMID: 11598301, 12791994

Step 3: PTEN dephosphorylates PIP3
Inputs: PIP3 [plasma membrane] + H2O [cytosol]
Outputs: PIP2 [plasma membrane] + Pi [cytosol]
Enzyme or catalyst: PTEN [cytosol], phosphatidylinositol-3,4,5-trisphosphate 3-phosphatase activity (EC 3.1.3.67)
At the plasma membrane, phosphatidylinositol-3,4,5-trisphosphate 3-phosphatase and dual-specificity protein phosphatase aka phosphatase and tensin homolog (PTEN) dephosphorylates phosphatidylinositol 3,4,5-trisphosphate (PI(3,4,5)P3) to phosphatidylinositol 4,5-bisphosphate (PI(4,5)P2) (Maehama & Dixon 1998, Myers et al. 1998, Das et al. 2003). The PI3K network is negatively regulated by phospholipid phosphatases that dephosphorylate PIP3, thus hampering AKT activation (Myers et al. 1998). The tumour suppressor PTEN is the primary phospholipid phosphatase.
Early studies indicated that magnesium ion, Mg2+, was needed for the catalytic activity of PTEN isolated from bovine thymus (Kabuyama et al. 1996). Subsequent studies have shown that PTEN was catalytically active in buffers free of magnesium and magnesium was not detected as part of the PTEN crystal (Lee et al. 1999).
Where:
  PIP2 = 1-phosphatidyl-1D-myo-inositol 4,5-bisphosphate(5-)
PMID: 10555148, 9811831, 9593664, 12808147, 8681945
Follows, from another pathway: PI(4,5)P2 is phosphorylated to PI(3,4,5)P3 by PIK3C[1] at the plasma membrane (in Synthesis of PIPs at the plasma membrane); PI(3,4)P2 is phosphorylated to PI(3,4,5)P3 by PIP5K1A-C at the plasma membrane (in Synthesis of PIPs at the plasma membrane); PI3K produces PIP3 and other phosphatidyl inositides (in PI3K/AKT activation); PI3K phosphorylates PIP2 to PIP3 (in PI3K/AKT Signaling); PTEN mRNA translation is negatively regulated by microRNAs (in Regulation of PTEN mRNA translation); PTEN mRNA translation negatively regulated by microRNAs (in TP53 Regulates Metabolic Genes)
Leads on, in another pathway, to: PI(4,5)P2 is dephosphorylated to PI4P by SYNJ/INPP5[1] at the plasma membrane (in Synthesis of PIPs at the plasma membrane); PI(4,5)P2 is hydrolysed to I(1,4,5)P3 and DAG by cytosolic PLC[2] at the plasma membrane (in Synthesis of IP3 and IP4 in the cytosol); PI(4,5)P2, PI(3,4)P2 and PI(3,4,5)P3 are dephosphorylated to PI5P, PI3P and PI(3,4)P by INPP5F at the endosome membrane (in Synthesis of PIPs at the early endosome membrane); PI(4,5)P2 is phosphorylated to PI(3,4,5)P3 by PIK3C[1] at the plasma membrane (in Synthesis of PIPs at the plasma membrane); PI(4,5)P2 is hydrolysed to I(1,4,5)P3 and DAG by tethered PLC[1] at the plasma membrane (in Synthesis of IP3 and IP4 in the cytosol)

Participating genes (sub-pathways included) (121): AKT1, AKT2, AKT3, AREG, BDNF, BTC, CD19, CD28, CD80, CD86, EGF, EGFR, EPGN, ERBB2, ERBB3, ERBB4, EREG, ESR1, ESR2, FGF1, FGF10, FGF16, FGF17, FGF18, FGF19, FGF2, FGF20, FGF22, FGF23, FGF3, FGF4, FGF5, FGF6, FGF7, FGF8, FGF9, FGFR1, FGFR2, FGFR3, FGFR4, FLT3, FLT3LG, FRS2, FYN, GAB1, GAB2, GRB2, HBEGF, HGF, ICOS, IER3, IL1RAP, IL33, IL33R, INS, INSR, IRAK1, IRAK4, IRS1, IRS2, KIT, KITLG, KL, KLB, LCK, MAPK1, MAPK3, MET, MYD88, NRG1, NRG2, NRG3, NRG4, NTF3, NTF4, NTRK2, NTRK3, PDGFA, PDGFB, PDGFRA, PDGFRB, PHLPP1, PHLPP2, PIK3AP1, PIK3CA, PIK3CB, PIK3CD, PIK3CG, PIK3R1, PIK3R2, PIK3R3, PIK3R5, PIK3R6, PIP4K2A, PIP4K2B, PIP4K2C, PIP5K1A, PIP5K1B, PIP5K1C, PPP2CA, PPP2CB, PPP2R1A, PPP2R1B, PPP2R5A, PPP2R5B, PPP2R5C, PPP2R5D, PPP2R5E, PTEN, PTPN11, RAC1, RAC2, RHOG, SRC, STRN, TGFA, THEM4, TRAF6, TRAT1, TRIB3, VAV1